# YrdX3 regulon

Organism: Caulobacter sp. K31
Source: RegPrecise 3
Regulator type: Transcription factor
Size: 1 genes in 1 operons
Method: comparative genomics reconstruction; positions are relative to the first gene's start codon

Regulated operons:
Operon COG5349
  Site: ATACATACATT-(8)-AATGTATGCAA-(10)-ATTGTATGGAA at -45 (score 15.2)
  COG5349 (Caul_2484): conserved hypothetical protein in cyt c oxidase gene clusters

Regulator family: GntR/MocR
Regulator locus tag: Caul_2483
Regulog: YrdX3 - Caulobacterales
